hsa-miR-202-5p
Organism: Homo sapiens
Identifier: MIMAT0002810

Regulation collected from pathway and interaction resources:
E2F1 (Transcription factor E2F1) induces transcription of hsa-miR-202-5p [TransmiR; PMID 24337320]
TP53 (Cellular tumor antigen p53) induces transcription of hsa-miR-202-5p [TransmiR; PMID 24256616]
TP63 (Tumor protein 63) induces transcription of hsa-miR-202-5p [TransmiR; PMID 24256616]
TP73 (Tumor protein p73) induces transcription of hsa-miR-202-5p [TransmiR; PMID 24256616]